The Transmembrane Mechanosensor, Slg1 (Slg1) Family (TC 9.B.454)
============================================================

Transporter Classification Database family. Class 9: Incompletely Characterized Transport Systems; subclass 9.B: Putative transport proteins. 5 transport systems.

9.B.454.1.1  Slg1 or Wsc1 of 378 aas and probably two TMSs, one N-terminal and a second at residue 270 near the C-terminus. It is a mechanosensor (see Family description, paragraph 2 for details).
Example: Slg1 of Saccharomyces cerevisiae
Protein: SLG1 (P54867) - Protein SLG1 - Saccharomyces cerevisiae (strain ATCC 204508 / S288c) (Baker's yeast) - 1 TMS - Cell membrane / Single-pass type I membrane protein

9.B.454.1.2  Uncharacterized protein of 718 aas and 1 or 2 TMSs, a large hydrophobic peak at residue 480, and a small peak at 530.
Example: UP of Mytilus coruscus
Protein: CAC5413915.1 - unnamed protein product - Mytilus coruscus - 2 TMS

9.B.454.1.3  Uncharacterized protein of 278 aas and 2 TMSs, one N-terminal and one at residue 210.
Example: UP of Dothidotthia symphoricarpi
Protein: XP_033523899.1 - uncharacterized protein P153DRAFT_290642 - Dothidotthia symphoricarpi CBS 119687 - 1 TMS

9.B.454.1.4  Uncharacterized protein of 405 aas and 2 TMSs, one N-terminal and one at residue 240.
Example: UP of Pyricularia pennisetigena
Protein: XP_029751199.1 - hypothetical protein PpBr36_00979 - Pyricularia pennisetigena - 1 TMS

9.B.454.1.5  
Substrates: protein, lipid